Complex: Mdm2-P53 complex
Species: Mus musculus
Database: CORUM
Functions: cell cycle; cell morphogenesis; cell growth; cell death
Purification: coimmunoprecipitation
Reference: PMID 15989966

Subunits (4):
- Trp53 (transformation related protein 53): Cellular tumor antigen p53 
- Cdkn2a (cyclin dependent kinase inhibitor 2A): Cyclin-dependent kinase inhibitor 2A 
- Rpl11 (ribosomal protein L11): 60S ribosomal protein L11
- Mdm2 (MDM2 proto-oncogene): E3 ubiquitin-protein ligase Mdm2
